# HCA2 receptor
Class: G protein-coupled receptor
Family: Hydroxycarboxylic acid receptors
Genes: human HCAR2; mouse Hcar2; rat Hcar2

Ligands:
- Endogenous: β-D-hydroxybutyric acid (agonist, full agonist; pEC50 3.1; human; PMID 15929991)
- Endogenous: β-D-hydroxybutyric acid (agonist, full agonist; pEC50 3.5; mouse; PMID 15929991)
- Endogenous: butyric acid (agonist; pEC50 2.8; human)
- Approved drug: acipimox (agonist, full agonist, selective; pEC50 5.2-5.6; human; PMID 12522134, 12646212)
- (+)-5-(5-bromothiophen-3-yl)-5-methyl-4-oxo-4,5-dihydro-furan-2-carboxylic acid (agonist, full agonist; pEC50 7.3; human; PMID 17358052, 15929991)
- 3-pyridine-acetic acid (agonist, full agonist; pEC50 5.3; human; PMID 12522134)
- 5-butyl-1H-pyrazole-3-carboxylic acid (agonist, partial agonist; pKi 7.1; rat; PMID 12930155)
- 5-methyl nicotinic acid (agonist, full agonist; pEC50 5.1; human; PMID 12522134)
- Compound 245A (agonist; pEC50 7.2; human)
- Compound 4a [PMID: 17452318] (agonist; pIC50 5.9; human; PMID 17452318)
- Compound 780A (agonist; pEC50 7.4; human)
- GSK256073 (agonist; pEC50 7.5; human; PMID 25773497)
- MK 0354 (agonist, partial agonist; pEC50 5.8; human; PMID 18665582)
- MK 1903 (agonist, full agonist, selective; pEC50 7.6; human; PMID 22435740)
- MK 6892 (agonist, full agonist; pKi 8.4; human; PMID 20184326)
- MK 6892 (agonist, full agonist, selective; pEC50 7.8; human; PMID 20184326)
- SCH 900271 (agonist; pEC50 8.7; human; PMID 24900372)
- [3H]nicotinic acid (agonist, full agonist; pKd 7.0-7.3; human; PMID 12522134, 12563315, 12646212)
- acifran (agonist, full agonist; pEC50 5.7-5.9; human; PMID 12522134, 16389067, 17358052, 15929991)
- cinnamic acid (agonist, full agonist; pEC50 3.6; human; PMID 19136666)
- compound (+)17a [PMID: 20363624] (agonist, full agonist; pEC50 7.3; human; PMID 20363624)
- compound 1q  [PMID: 18029181] (agonist, partial agonist; pIC50 6.8; human; PMID 18029181)
- compound 21 [PMID: 21185185] (agonist, full agonist; pIC50 7.9; human; PMID 21185185)
- compound 2g [PMID: 19309152] (agonist, full agonist; pIC50 7.9; human; PMID 19309152)
- compound 43 [PMID: 34781683] (agonist; pEC50 7.4; human)
- compound 8f [PMID: 20615702] (agonist, full agonist; pIC50 6.4; human; PMID 20615702)
- monomethyl fumarate (agonist, full agonist; pKi 6.7; human; PMID 21167710)
- monomethyl fumarate (agonist, full agonist, selective; pEC50 5.0; human; PMID 18722346)
- nicotinic acid (agonist, full agonist, selective; pEC50 6.0-7.2; human; PMID 12522134, 12563315, 12646212)
- para-coumaric acid (agonist, full agonist; pEC50 3.5; human; PMID 19136666)
- compound 42 [PMID: 22420767] (allosteric modulator, positive; pEC50 5.6; human; PMID 22420767)
- compound 9n [PMID: 18752940] (allosteric modulator, positive; pEC50 6.8; human; PMID 18752940)

Rank order of potency: β-D-hydroxybutyric acid > butyric acid (Human)
Rank order of potency: β-D-hydroxybutyric acid > butyric acid (Mouse)